Biosynthesis of Sch 18640 in Micromonospora arborensis

Organism: Micromonospora arborensis (NCBI taxon 2116518)
Biosynthetic class: ribosomal, RiPP (RiPP type Thiopeptide)
Locus: PYBV01000027.1, positions 92736-124586
Annotation: completeness complete, quality questionable.

Compounds
- Sch 18640: C72H87N19O17S6, 1681.4852 Da; SMILES C[C@H]([C@H](NC1=S)C2=NC([C@@H](N3)[C@](C4=NC(C(N[C@@](C(N/C(C5=N[C@@H](C(N[C@](C(C)(O)[C@@H](C)O)([H])C6=NC1=CS6)=O)CS5)=C\C)=O)([H])[C@@H](C)O)=O)=CS4)(NC([C@H](C)NC(C(NC([C@H](C)NC([C@H]([C@@H](CC)C)N[C@@H]7C=CC8=C(N=C9C=C8[C@@H](O)C)[C@H]7O)=O)=O)=C)=O)=O)CC[C@@H]3C%10=NC(C(NC(C(NC(C(N)=O)=C)=O)=C)=O)=CS%10)=CS2)OC9=O; bioactivity: antibacterial; structure evidence: NMR; Mass spectrometry

Genes, in cluster order
- C7C45_21175 (PYC67522.1): aminotransferase. predicted role: biosynthetic, additional; domain order Aminotran_1_2
- C7C45_21180 (PYC67523.1): NAD(P)-dependent oxidoreductase. predicted role: biosynthetic, additional; domain order PKS_KR
- tsrT (C7C45_21185, PYC67524.1): tryptophan 2-C-methyltransferase. predicted role: biosynthetic; domains PF04055
- C7C45_21190 (PYC67525.1): hypothetical protein. predicted role: biosynthetic, additional; domains Thiopeptide_F_RRE, Heterocycloanthracin_C_RRE
- C7C45_21195 (PYC67526.1): hypothetical protein
- C7C45_21200 (PYC67527.1): hypothetical protein. predicted role: biosynthetic; domains Lant_dehydr_C
- C7C45_21205 (PYC67528.1): hypothetical protein. predicted role: biosynthetic; domains Lant_dehydr_C
- C7C45_21210 (PYC67529.1): hypothetical protein. predicted role: biosynthetic; domains Lant_dehydr_N
- C7C45_21215 (PYC67624.1): thiocillin/thiostrepton family thiazolyl peptide. predicted role: biosynthetic; domains thiostrepton
- C7C45_21220 (PYC67530.1): hypothetical protein
- C7C45_21225 (PYC67531.1): SAM-dependent methyltransferase
- C7C45_21230 (PYC67532.1): acyl-CoA dehydrogenase. predicted role: biosynthetic, additional; domains Acyl-CoA_dh_N, Acyl-CoA_dh_1
- C7C45_21235 (PYC67533.1): ester cyclase. predicted role: biosynthetic; domains PF07366
- C7C45_21240 (PYC67534.1): hypothetical protein. predicted role: biosynthetic, additional; domains Thiopeptide_F_RRE
- C7C45_21245 (PYC67535.1): hypothetical protein. predicted role: biosynthetic; domains YcaO, TIGR03604
- C7C45_21250 (PYC67625.1): hypothetical protein. predicted role: biosynthetic, additional; domain order AMP-binding
- C7C45_21255 (PYC67536.1): hypothetical protein. predicted role: biosynthetic; domains Lant_dehydr_N
- C7C45_21260 (PYC67537.1): hypothetical protein. predicted role: biosynthetic; domains YcaO
- C7C45_21265 (PYC67538.1): hypothetical protein. predicted role: biosynthetic; domains TfuA
- asnB (C7C45_21270, PYC67626.1): asparagine synthase (glutamine-hydrolyzing). predicted role: biosynthetic, additional; domains GATase_7, Asn_synthase
- C7C45_21275 (PYC67539.1): lysophospholipase. predicted role: biosynthetic, additional; domains Abhydrolase_6, PF00561

References: PMID 29983054, doi:10.1021/ja00407a047